Equation: 2-oxobutanoate + acetyl-CoA + H2O = (R)-2-ethylmalate + CoA + H(+)
Left side:
- 2-oxobutanoate: CHEBI:16763; formula C4H5O3, charge -1; SMILES CCC(=O)C(=O)[O-]
- acetyl-CoA [acetyl-CoA(4−)]: CHEBI:57288; formula C23H34N7O17P3S, charge -4; SMILES CC(=O)SCCNC(=O)CCNC(=O)[C@H](O)C(C)(C)COP(=O)([O-])OP(=O)([O-])OC[C@H]1O[C@@H](n2cnc3c(N)ncnc32)[C@H](O)[C@@H]1OP(=O)([O-])[O-]
- H2O [water]: CHEBI:15377; formula H2O, charge 0; SMILES O
Right side:
- (R)-2-ethylmalate [(R)-2-ethylmalate(2−)]: CHEBI:57423; formula C6H8O5, charge -2; SMILES CC[C@@](O)(CC(=O)[O-])C(=O)[O-]
- CoA [coenzyme A(4−)]: CHEBI:57287; formula C21H32N7O16P3S, charge -4; SMILES CC(C)(COP(=O)([O-])OP(=O)([O-])OC[C@H]1O[C@@H](n2cnc3c(N)ncnc32)[C@H](O)[C@@H]1OP(=O)([O-])[O-])[C@@H](O)C(=O)NCCC(=O)NCCS
- H(+) [hydron]: CHEBI:15378; formula H, charge 1; SMILES [H+]
Reaction SMILES (left to right): CCC(=O)C(=O)[O-].CC(=O)SCCNC(=O)CCNC(=O)[C@H](O)C(C)(C)COP(=O)([O-])OP(=O)([O-])OC[C@H]1O[C@@H](N2C=NC3=C2N=CN=C3N)[C@H](O)[C@@H]1OP(=O)([O-])[O-].[H]O[H]>>CC[C@@](O)(CC(=O)[O-])C(=O)[O-].CC(C)(COP(=O)([O-])OP(=O)([O-])OC[C@H]1O[C@@H](N2C=NC3=C2N=CN=C3N)[C@H](O)[C@@H]1OP(=O)([O-])[O-])[C@@H](O)C(=O)NCCC(=O)NCCS.[H+]
Status: approved, chemically balanced.

Literature: PMID:6052435

Enzyme classification: EC 2.3.3.6, 2-ethylmalate synthase
Gene Ontology function: GO:0050438 2-ethylmalate synthase activity
Cross-references: MetaCyc 2-ETHYLMALATE-SYNTHASE-RXN; KEGG R00998
Rhea entry RHEA:23040.
